Curated chemical-gene interactions, Comparative Toxicogenomics Database
Organism: Mus musculus

Effects on cell and tissue processes:
- the compound inhibits the reaction [Vitamin A results in increased positive regulation of retinoic acid receptor signaling pathway], in Embryo, Mammalian, Fibroblasts, Cell Line (PMID 26820057)

Compound: 3-(triphenylmethylaminomethyl)pyridine (MeSH C549620)
